Hexalin (cpd00636) in ModelSEED biochemistry

formula C6H12O, charge 0, mass 100.0; SMILES OC1CCCCC1; InChIKey HPXRVTGHNJAIIH-UHFFFAOYSA-N

Synonyms: 1-Cyclohexanol; Cyclohexan-1-ol; Cyclohexanol; Cyclohexyl alcohol; Hexahydrophenol; Hydrophenol; Hydroxycyclohexane; cyclohexanol

KEGG C00854; MetaCyc CYCLOHEXANOL; ChEBI 18099

Formed in:
- NADH + H+ + Cyclohexanone <=> NAD + Hexalin (rxn01597, EC 1.1.1.245, 1.1.1.90)
- NADH + O2 + H+ + Cyclohexane => H2O + NAD + Hexalin (rxn04754, EC 1.14.15.-)
- NADPH + O2 + H+ + Cyclohexane => H2O + NADP + Hexalin (rxn25079)